SCNN1B
Organism: Homo sapiens
Identifier: P51168
Protein name: Epithelial sodium channel subunit beta

Regulation collected from pathway and interaction resources:
MAPK1 (Mitogen-activated protein kinase 1) inhibits SCNN1B [SIGNOR, iPTMnet; PMID 11805112]
MAPK3 (Mitogen-activated protein kinase 3) inhibits SCNN1B [SIGNOR, iPTMnet; PMID 11805112]
Signalling regulators without a cited paper, each activates SCNN1B: SGK1 [Wang]
ESR1 (Estrogen receptor) regulates transcription of SCNN1B [HTRIdb, PAZAR, ReMap, DoRothEA confidence B; PMID 18414489]
SP1 (Transcription factor Sp1) induces transcription of SCNN1B [TRRUST, DoRothEA confidence D; PMID 11934701]
Phosphorylation at Thr615 by MAPK1 [SIGNOR; PMID 11805112]; MAPK3 [SIGNOR; PMID 11805112]
Binding partners, no direction known: NEDD4 [BioGRID, DOMINO, HINT, HPRD, IntAct, Lit-BM-17, SPIKE; PMID 11323714, 11359767, 10642508, 11244092, 12167593, 21765395, 10212229, 39009827, 19953087, 20237237]; NEDD4L [BioGRID, HINT, HPRD, LMPID, Lit-BM-17; PMID 15814530, 11244092, 16416336, 18322022, 18498246, 17502380, 15328345, 16844684, 19380724, 21765395]; SCNN1A [BioGRID, HINT, HPRD, Lit-BM-17; PMID 27903760, 21775436, 22526458, 30251954, 32729833, 8986818]; SCNN1G [HINT, HPRD; PMID 22526458, 30251954, 32729833, 8986818]; WWP2 [HINT, HPRD, Lit-BM-17, SPIKE; PMID 11244092, 12167593, 16713569]

Intercellular roles and location: cell surface, extracellular, intracellular, ion channel, plasma membrane, receptor, transmembrane, transmembrane predicted, transporter